Glucose (part 6 of 14)
Rattus norvegicus, Comparative Toxicogenomics Database, MeSH D005947

- formononetin inhibits the reaction [Glucose results in decreased expression of PPARGC1A protein] (PMID 37944786)
- Inositol inhibits the reaction [Glucose results in decreased expression of PPARGC1A protein] (PMID 35243728)
- [Oxygen deficiency co-treated with Glucose deficiency] results in decreased expression of PPARGC1A protein (PMID 36806343)
- qishen yiqi inhibits the reaction [[Oxygen deficiency co-treated with Glucose deficiency] results in decreased expression of PPARGC1A protein] (PMID 36806343)
- SRT1720 inhibits the reaction [Glucose results in decreased expression of PPARGC1A protein] (PMID 31639451)
- 15-Hydroxy-11 alpha,9 alpha-(epoxymethano)prosta-5,13-dienoic Acid inhibits the reaction [notoginsenoside R1 inhibits the reaction [[Oxygen co-treated with [Oxygen deficiency co-treated with Glucose deficiency]] results in increased phosphorylation of PPP1R12A protein]] (PMID 25305180)
- notoginsenoside R1 inhibits the reaction [[Oxygen co-treated with [Oxygen deficiency co-treated with Glucose deficiency]] results in increased phosphorylation of PPP1R12A protein] (PMID 25305180)
- [Oxygen co-treated with [Oxygen deficiency co-treated with Glucose deficiency]] results in increased phosphorylation of PPP1R12A protein (PMID 25305180)
- Y 27632 inhibits the reaction [[Oxygen co-treated with [Oxygen deficiency co-treated with Glucose deficiency]] results in increased phosphorylation of PPP1R12A protein] (PMID 25305180)
- [Glucose co-treated with gastrodin] affects the expression of PRDX1 mRNA (PMID 33764184)
- PRKAA2 protein mutant form affects the susceptibility to Glucose deficiency (PMID 15806154)
- 2-(4-methoxyphenyl)ethyl-2-acetamido-2-deoxyglucopyranoside inhibits the reaction [[Oxygen co-treated with Glucose deficiency] results in decreased expression of PRKAR2B protein] (PMID 24726522)
- [Oxygen co-treated with Glucose deficiency] results in decreased expression of PRKAR2B protein (PMID 24726522)
- rhodioloside inhibits the reaction [[Oxygen co-treated with Glucose deficiency] results in decreased expression of PRKAR2B protein] (PMID 24726522)
- Glucose promotes the reaction [zinc chloride affects the localization of and results in increased activity of PRKCA protein] (PMID 20800666)
- Glucose results in increased phosphorylation of and affects the localization of PRKCB protein (PMID 19854265)
- Glucose results in increased phosphorylation of and results in increased activity of PRKCB protein (PMID 19587355)
- PRKCB protein affects the reaction [Glucose results in increased activity of RELA protein] (PMID 19587355)
- PRKCB protein affects the reaction [Glucose results in increased phosphorylation of and affects the localization of RAC1 protein] (PMID 19854265)
- puerarin inhibits the reaction [Glucose results in increased phosphorylation of and affects the localization of PRKCB protein] (PMID 19854265)
- ruboxistaurin inhibits the reaction [Glucose results in increased phosphorylation of and results in increased activity of PRKCB protein] (PMID 19587355)
- diphenyleneiodonium inhibits the reaction [Glucose results in increased expression of PRKCD protein] (PMID 12821678)
- acetovanillone inhibits the reaction [Glucose results in decreased expression of PRKG1 protein] (PMID 17320767)
- diphenyleneiodonium inhibits the reaction [Glucose results in decreased expression of PRKG1 protein] (PMID 17320767)
- Glucose results in decreased expression of and results in decreased activity of PRKG1 protein (PMID 17320767)
- manganese(III)-tetrakis(4-benzoic acid)porphyrin inhibits the reaction [Glucose results in decreased expression of PRKG1 protein] (PMID 17320767)
- Reactive Oxygen Species promotes the reaction [Glucose results in decreased expression of PRKG1 protein] (PMID 17320767)
- tempol inhibits the reaction [Glucose results in decreased expression of PRKG1 protein] (PMID 17320767)
- Inositol inhibits the reaction [Glucose results in decreased expression of PRKN protein] (PMID 35243728)
- [Oxygen deficiency co-treated with Glucose deficiency] results in increased expression of PTGS2 mRNA (PMID 36806343)
- qishen yiqi inhibits the reaction [[Oxygen deficiency co-treated with Glucose deficiency] results in increased expression of PTGS2 mRNA] (PMID 36806343)
- Quercetin inhibits the reaction [Glucose results in increased expression of PTGS2 mRNA] (PMID 23770986)
- Quercetin inhibits the reaction [Glucose results in increased expression of PTGS2 protein] (PMID 23770986)
- Isoflurane affects the reaction [[Oxygen deficiency co-treated with Glucose deficiency] results in decreased phosphorylation of PTK2 protein] (PMID 15194624)
- [Oxygen deficiency co-treated with Glucose deficiency] results in decreased phosphorylation of PTK2 protein (PMID 15194624)
- Thiopental affects the reaction [[Oxygen deficiency co-treated with Glucose deficiency] results in decreased phosphorylation of PTK2 protein] (PMID 15194624)
- Allopurinol inhibits the reaction [Glucose results in increased expression of PYCARD protein] (PMID 23647015)
- diosmetin inhibits the reaction [[Oxygen deficiency co-treated with Glucose deficiency] results in increased expression of PYCARD protein] (PMID 35191607)
- [Oxygen deficiency co-treated with Glucose deficiency] results in increased expression of PYCARD protein (PMID 35191607)
- Quercetin inhibits the reaction [Glucose results in increased expression of PYCARD protein] (PMID 23647015)
- rhodioloside inhibits the reaction [Glucose results in increased expression of PYCARD protein] (PMID 29031534)
- Glucose inhibits the reaction [[Phenylephrine co-treated with Calcium] results in increased activity of PYGL protein] (PMID 747652)
- dorsomorphin inhibits the reaction [Resveratrol inhibits the reaction [Glucose results in increased activity of RAC1 protein]] (PMID 26054749)
- Glucose results in increased phosphorylation of and affects the localization of RAC1 protein (PMID 19854265)
- puerarin inhibits the reaction [Glucose results in increased phosphorylation of and affects the localization of RAC1 protein] (PMID 19854265)
- Resveratrol inhibits the reaction [Glucose results in increased activity of RAC1 protein] (PMID 26054749)
- 3,3',4,5'-tetrahydroxystilbene inhibits the reaction [Glucose results in increased expression of and affects the localization of RELA protein] (PMID 31323227)
- Artesunate inhibits the reaction [Glucose results in increased phosphorylation of RELA protein] (PMID 30031708)
- Ellagic Acid inhibits the reaction [Glucose results in increased expression of RELA protein] (PMID 24877639)
- ethyl 6-(N-(2-chloro-4-fluorophenyl)sulfamoyl)cyclohex-1-ene-1-carboxylate inhibits the reaction [Glucose results in increased phosphorylation of RELA protein] (PMID 30031708)
- Gallic Acid inhibits the reaction [Glucose results in increased expression of RELA protein] (PMID 26341651)
- Glucose results in increased expression of and affects the localization of RELA protein (PMID 31323227)
- prolinedithiocarbamate inhibits the reaction [Glucose affects the localization of RELA protein] (PMID 23376009)
- Quercetin inhibits the reaction [Glucose affects the localization of RELA protein] (PMID 20542118)
- Quercetin inhibits the reaction [Glucose results in increased expression of RELA mRNA] (PMID 23770986)
- Quercetin inhibits the reaction [Glucose results in increased expression of RELA protein] (PMID 23770986)
- ruboxistaurin inhibits the reaction [Glucose results in increased activity of RELA protein] (PMID 19587355)
- Y 27632 inhibits the reaction [Glucose affects the localization of RELA protein] (PMID 23376009)
- Chlorogenic Acid inhibits the reaction [Glucose results in decreased expression of RETREG1 protein] (PMID 34801538)
- 2-(4-morpholinyl)-8-phenyl-4H-1-benzopyran-4-one inhibits the reaction [Glucose results in increased activity of RHOA protein] (PMID 22031849)
- [Glucose co-treated with Lycopene] results in increased expression of RIPK1 mRNA (PMID 38444079)
- [Glucose co-treated with Lycopene] results in increased expression of RIPK3 mRNA (PMID 38444079)
- notoginsenoside R1 inhibits the reaction [[Oxygen co-treated with [Oxygen deficiency co-treated with Glucose deficiency]] results in increased expression of ROCK1 protein] (PMID 25305180)
- [Oxygen co-treated with [Oxygen deficiency co-treated with Glucose deficiency]] results in increased expression of ROCK1 protein (PMID 25305180)
- RPL13A protein results in decreased susceptibility to [Oxygen deficiency co-treated with Glucose deficiency] (PMID 21124846)
- Resveratrol inhibits the reaction [Glucose results in increased phosphorylation of RPS6 protein] (PMID 20332614)
- gastrodin inhibits the reaction [Glucose results in decreased phosphorylation of RPS6KB1 protein] (PMID 33764184)
- RPSA protein results in decreased susceptibility to [Oxygen deficiency co-treated with Glucose deficiency] (PMID 21124846)
- Chlorogenic Acid inhibits the reaction [Glucose results in increased expression of RTN3 protein] (PMID 34801538)
- Metformin inhibits the reaction [Glucose results in increased expression of RTN3 protein] (PMID 34801538)
- morroniside inhibits the reaction [Glucose results in decreased expression of RUNX2 mRNA] (PMID 32643284)
- morroniside inhibits the reaction [Glucose results in decreased expression of RUNX2 protein] (PMID 32643284)
- [JTE 013 binds to and results in decreased activity of S1PR2 protein] results in decreased susceptibility to [sphingosine 1-phosphate co-treated with Glucose] (PMID 22406263)
- Chlorogenic Acid inhibits the reaction [Glucose results in increased expression of SEC62 protein] (PMID 34801538)
- Metformin inhibits the reaction [Glucose results in increased expression of SEC62 protein] (PMID 34801538)
- Metformin inhibits the reaction [Glucose results in increased expression of SELENOP mRNA] (PMID 19576170)
- Metformin inhibits the reaction [Glucose results in increased secretion of SELENOP protein] (PMID 19576170)
- 2-(2-amino-3-methoxyphenyl)-4H-1-benzopyran-4-one inhibits the reaction [Glucose results in increased expression of SERPINE1 mRNA] (PMID 12409145)
- [Aldosterone co-treated with Glucose] results in increased expression of SERPINE1 mRNA (PMID 18682491)
- [Aldosterone co-treated with Glucose] results in increased expression of SERPINE1 protein (PMID 18682491)
- bisindolylmaleimide I inhibits the reaction [Glucose results in increased expression of SERPINE1 mRNA] (PMID 12409145)
- Enalapril inhibits the reaction [[Aldosterone co-treated with Glucose] results in increased expression of SERPINE1 mRNA] (PMID 18682491)
- Enalapril inhibits the reaction [[Aldosterone co-treated with Glucose] results in increased expression of SERPINE1 protein] (PMID 18682491)
- [Eplerenone co-treated with Enalapril] inhibits the reaction [[Aldosterone co-treated with Glucose] results in increased expression of SERPINE1 mRNA] (PMID 18682491)
- [Eplerenone co-treated with Enalapril] inhibits the reaction [[Aldosterone co-treated with Glucose] results in increased expression of SERPINE1 protein] (PMID 18682491)
- Eplerenone inhibits the reaction [[Aldosterone co-treated with Glucose] results in increased expression of SERPINE1 mRNA] (PMID 18682491)
- Eplerenone inhibits the reaction [[Aldosterone co-treated with Glucose] results in increased expression of SERPINE1 protein] (PMID 18682491)
- UCP1 protein inhibits the reaction [Glucose results in increased expression of SERPINE1 mRNA] (PMID 11050244)
- Curcumin inhibits the reaction [Glucose results in increased expression of SIM2 mRNA] (PMID 23333261)
- Curcumin inhibits the reaction [Glucose results in increased expression of SIM2 protein] (PMID 23333261)
- SIM2 protein results in increased susceptibility to Glucose (PMID 23333261)
- [6-chloro-2,3,4,9-tetrahydro-1H-carbazole-1-carboxamide results in decreased activity of SIRT1 protein] inhibits the reaction [Fructose results in increased abundance of Glucose] (PMID 21212096)
- Berberine inhibits the reaction [Glucose results in decreased expression of SIRT1 protein] (PMID 39127087)
- formononetin inhibits the reaction [Glucose results in decreased expression of SIRT1 mRNA] (PMID 37944786)
- formononetin inhibits the reaction [Glucose results in decreased expression of SIRT1 protein] (PMID 37944786)
- Glycyrrhizic Acid inhibits the reaction [Glucose results in decreased expression of SIRT1 protein] (PMID 25162824)
- Inositol inhibits the reaction [Glucose results in decreased expression of SIRT1 protein] (PMID 35243728)
- NAD inhibits the reaction [Glucose results in decreased expression of SIRT1 protein] (PMID 22561310)
- [Niacinamide results in decreased activity of SIRT1 protein] inhibits the reaction [Fructose results in increased abundance of Glucose] (PMID 21212096)
- Resveratrol inhibits the reaction [Glucose results in decreased expression of SIRT1 protein] (PMID 22561310, 26891083)
- Sirolimus inhibits the reaction [Glucose results in decreased expression of SIRT1 protein] (PMID 22561310)
- SIRT1 protein affects the reaction [Resveratrol inhibits the reaction [Glucose results in increased expression of TGFB1 protein]] (PMID 26891083)
- SIRT1 protein affects the reaction [Resveratrol inhibits the reaction [Glucose results in increased expression of VEGFA protein]] (PMID 26891083)
- SIRT1 protein promotes the reaction [Glucose results in increased abundance of Adenosine Triphosphate] (PMID 16366736)
- [SIRT1 protein results in decreased expression of UCP2 mRNA] promotes the reaction [Glucose results in increased abundance of Adenosine Triphosphate] (PMID 16366736)
- SIRT1 protein results in increased susceptibility to Glucose (PMID 16366736)
- SRT1720 inhibits the reaction [Glucose results in decreased expression of SIRT1 protein] (PMID 31639451, 39127087)
- [SRT1720 results in increased activity of SIRT1 protein] which results in increased abundance of Glucose (PMID 21212096)
- formononetin inhibits the reaction [Glucose results in decreased expression of SIRT3 mRNA] (PMID 37944786)
- formononetin inhibits the reaction [Glucose results in decreased expression of SIRT3 protein] (PMID 37944786)
- [Glucose results in increased activity of SLC12A1 protein] which results in increased import of Water (PMID 12433675)
- Resveratrol inhibits the reaction [Glucose results in decreased expression of SLC1A3 mRNA] (PMID 26677078)
- Resveratrol inhibits the reaction [Glucose results in decreased expression of SLC1A3 protein] (PMID 26677078)
- [Troglitazone results in increased expression of SLC2A1 mRNA] which results in increased uptake of Glucose (PMID 10726906)
- Dactinomycin inhibits the reaction [Glucose results in increased expression of SLC2A2 mRNA] (PMID 12787936)
- ML 7 inhibits the reaction [SLC2A2 protein results in increased uptake of Glucose] (PMID 17272349)
- Phloretin inhibits the reaction [SLC2A2 protein results in increased uptake of Glucose] (PMID 17272349)
- N-(2-(4-bromocinnamylamino)ethyl)-5-isoquinolinesulfonamide inhibits the reaction [[Oxygen co-treated with Glucose deficiency co-treated with 2-(4-methoxyphenyl)ethyl-2-acetamido-2-deoxyglucopyranoside] results in increased expression of SLC2A3 protein] (PMID 24726522)
- [Oxygen co-treated with Glucose deficiency co-treated with 2-(4-methoxyphenyl)ethyl-2-acetamido-2-deoxyglucopyranoside] results in increased expression of SLC2A3 protein (PMID 24726522)
- 1,2-bis(2-aminophenoxy)ethane N,N,N',N'-tetraacetic acid acetoxymethyl ester inhibits the reaction [[Chloroquine affects the localization of SLC2A4 protein] which results in increased uptake of Glucose] (PMID 27160165)
- [Chloroquine affects the localization of SLC2A4 protein] which results in increased uptake of Glucose (PMID 27160165)
- [[Chloroquine results in increased abundance of Calcium] which affects the localization of SLC2A4 protein] which results in increased uptake of Glucose (PMID 27160165)
- Fulvestrant inhibits the reaction [[Resveratrol results in increased localization of SLC2A4 protein] which results in increased uptake of Glucose] (PMID 18426865)
- [Resveratrol results in increased localization of SLC2A4 protein] which results in increased uptake of Glucose (PMID 18426865)
- N,N,N',N'-tetrakis(2-pyridylmethyl)ethylenediamine inhibits the reaction [Glucose results in increased expression of SLC30A1 mRNA] (PMID 23056475)
- zinc chloride promotes the reaction [Glucose results in increased expression of SLC30A1 mRNA] (PMID 23056475)
- [Glucose co-treated with dihydroxyethyldithiocarbamate] results in increased expression of SLC30A3 mRNA (PMID 19492079)
- [Glucose co-treated with dihydroxyethyldithiocarbamate] results in decreased expression of SLC30A8 (PMID 19492079)
- N,N,N',N'-tetrakis(2-pyridylmethyl)ethylenediamine promotes the reaction [Glucose results in decreased expression of SLC30A8 mRNA] (PMID 23056475)
- [Cisplatin results in decreased expression of SLC5A1 mRNA] which affects the transport of Glucose (PMID 18656965)
- [Gentamicins results in decreased expression of SLC5A1 mRNA] which affects the transport of Glucose (PMID 18656965)
- [Cisplatin results in decreased expression of SLC5A2 mRNA] which affects the transport of Glucose (PMID 18656965)
- [Gentamicins results in decreased expression of SLC5A2 mRNA] which affects the transport of Glucose (PMID 18656965)
- [Oxygen deficiency co-treated with Glucose deficiency] results in decreased expression of SLC7A11 mRNA (PMID 36806343)
- [Oxygen deficiency co-treated with Glucose deficiency] results in decreased expression of SLC7A11 protein (PMID 36806343)
- qishen yiqi inhibits the reaction [[Oxygen deficiency co-treated with Glucose deficiency] results in decreased expression of SLC7A11 mRNA] (PMID 36806343)
- qishen yiqi inhibits the reaction [[Oxygen deficiency co-treated with Glucose deficiency] results in decreased expression of SLC7A11 protein] (PMID 36806343)
- [Glucose deficiency co-treated with Oxygen deficiency] results in increased expression of SLC8A1 mRNA (PMID 21293012)
- [Glucose deficiency co-treated with Oxygen deficiency] results in increased expression of SLC8A1 protein (PMID 21293012)
- 2-(2-amino-3-methoxyphenyl)-4H-1-benzopyran-4-one inhibits the reaction [Glucose results in increased phosphorylation of SMAD2 protein] (PMID 31838053)
- diphenyleneiodonium inhibits the reaction [Glucose results in increased phosphorylation of SMAD2 protein] (PMID 31838053)
- farrerol inhibits the reaction [Glucose results in increased phosphorylation of SMAD2 protein] (PMID 31838053)
- LY2109761 inhibits the reaction [Glucose results in increased phosphorylation of SMAD2 protein] (PMID 31838053)
- 2-(2-amino-3-methoxyphenyl)-4H-1-benzopyran-4-one inhibits the reaction [Glucose results in increased expression of SMAD4 protein] (PMID 31838053)
- diphenyleneiodonium inhibits the reaction [Glucose results in increased expression of SMAD4 protein] (PMID 31838053)
- farrerol inhibits the reaction [Glucose results in increased expression of SMAD4 protein] (PMID 31838053)
- LY2109761 inhibits the reaction [Glucose results in increased expression of SMAD4 protein] (PMID 31838053)
- formononetin inhibits the reaction [Glucose results in decreased expression of SOD1 mRNA] (PMID 37944786)
- formononetin inhibits the reaction [Glucose results in decreased expression of SOD1 protein] (PMID 37944786)
- [Glucose co-treated with Lycopene] results in increased expression of SOD1 mRNA (PMID 38444079)
- [Glucose co-treated with Palmitic Acid] results in decreased expression of SOD1 protein (PMID 28027979)
- naringenin inhibits the reaction [Glucose results in increased expression of SOD1 mRNA] (PMID 23192364)
- [Oxygen co-treated with Glucose] promotes the reaction [[Oxygen deficiency co-treated with Glucose deficiency] results in increased expression of SOD1 protein] (PMID 23061969)
- [Oxygen deficiency co-treated with Glucose deficiency] results in increased expression of SOD1 protein (PMID 23061969)
- Thioctic Acid inhibits the reaction [Glucose results in decreased expression of SOD1 protein] (PMID 37944786)
- 2-(4-morpholinyl)-8-phenyl-4H-1-benzopyran-4-one inhibits the reaction [Glucose results in decreased expression of SOD2 mRNA] (PMID 23159718)
- 2-(4-morpholinyl)-8-phenyl-4H-1-benzopyran-4-one inhibits the reaction [Glucose results in decreased expression of SOD2 protein] (PMID 23159718)
- 4-(5-benzo(1,3)dioxol-5-yl-4-pyridin-2-yl-1H-imidazol-2-yl)benzamide inhibits the reaction [Glucose results in decreased expression of SOD2 mRNA] (PMID 23159718)
- 4-(5-benzo(1,3)dioxol-5-yl-4-pyridin-2-yl-1H-imidazol-2-yl)benzamide inhibits the reaction [Glucose results in decreased expression of SOD2 protein] (PMID 23159718)
- Acetylcysteine inhibits the reaction [Glucose results in decreased expression of SOD2 mRNA] (PMID 23159718)
- Acetylcysteine inhibits the reaction [Glucose results in decreased expression of SOD2 protein] (PMID 23159718)
- formononetin inhibits the reaction [Glucose results in decreased expression of SOD2 mRNA] (PMID 37944786)
- formononetin inhibits the reaction [Glucose results in decreased expression of SOD2 protein] (PMID 37944786)
- [Glucose co-treated with Lycopene] results in increased expression of SOD2 mRNA (PMID 38444079)
- Glycyrrhizic Acid inhibits the reaction [Glucose results in decreased expression of SOD2 protein] (PMID 25162824)
- KU-32 compound inhibits the reaction [Glucose results in decreased expression of SOD2 protein] (PMID 22413817)
- naringenin inhibits the reaction [Glucose results in decreased expression of SOD2 mRNA] (PMID 23192364)
- SRT1720 inhibits the reaction [Glucose results in decreased expression of SOD2 protein] (PMID 31639451)
- UCP1 protein inhibits the reaction [Glucose results in decreased phosphorylation of SP1 protein] (PMID 11050244)
- UCP1 protein inhibits the reaction [Glucose results in increased O-linked glycosylation of SP1 protein] (PMID 11050244)
- Acetylcysteine inhibits the reaction [Glucose results in increased expression of and results in increased activity of SPHK1 protein] (PMID 21998146)
- Glucose results in increased expression of and results in increased activity of SPHK1 protein (PMID 21998146)
- N,N-dimethylsphingosine inhibits the reaction [Glucose results in increased activity of SPHK1 protein] (PMID 21998146)
- Pyridoxamine inhibits the reaction [Glucose results in increased expression of and results in increased activity of SPHK1 protein] (PMID 21998146)
- 1-Methyl-3-isobutylxanthine inhibits the reaction [Glucose results in increased secretion of SPP1 protein] (PMID 20453393)
- 8-Bromo Cyclic Adenosine Monophosphate inhibits the reaction [Glucose results in increased secretion of SPP1 protein] (PMID 20453393)
- 8-bromocyclic GMP inhibits the reaction [Glucose results in increased secretion of SPP1 protein] (PMID 20453393)
- Dinitrochlorobenzene inhibits the reaction [8-Bromo Cyclic Adenosine Monophosphate inhibits the reaction [Glucose results in increased secretion of SPP1 protein]] (PMID 20453393)
- Dinitrochlorobenzene inhibits the reaction [8-bromocyclic GMP inhibits the reaction [Glucose results in increased secretion of SPP1 protein]] (PMID 20453393)
- Dinitrochlorobenzene inhibits the reaction [Dipyridamole inhibits the reaction [Glucose results in increased secretion of SPP1 protein]] (PMID 20453393)
- Dipyridamole inhibits the reaction [Glucose results in increased expression of SPP1 mRNA] (PMID 20453393)
- Dipyridamole inhibits the reaction [Glucose results in increased secretion of SPP1 protein] (PMID 20453393)
- KT 5823 inhibits the reaction [8-Bromo Cyclic Adenosine Monophosphate inhibits the reaction [Glucose results in increased secretion of SPP1 protein]] (PMID 20453393)
- KT 5823 inhibits the reaction [8-bromocyclic GMP inhibits the reaction [Glucose results in increased secretion of SPP1 protein]] (PMID 20453393)
- KT 5823 inhibits the reaction [Dipyridamole inhibits the reaction [Glucose results in increased secretion of SPP1 protein]] (PMID 20453393)
- morroniside inhibits the reaction [Glucose results in decreased expression of SPP1 mRNA] (PMID 32643284)
- N-(2-(4-bromocinnamylamino)ethyl)-5-isoquinolinesulfonamide inhibits the reaction [8-Bromo Cyclic Adenosine Monophosphate inhibits the reaction [Glucose results in increased secretion of SPP1 protein]] (PMID 20453393)
- N-(2-(4-bromocinnamylamino)ethyl)-5-isoquinolinesulfonamide inhibits the reaction [8-bromocyclic GMP inhibits the reaction [Glucose results in increased secretion of SPP1 protein]] (PMID 20453393)
- N-(2-(4-bromocinnamylamino)ethyl)-5-isoquinolinesulfonamide inhibits the reaction [Dipyridamole inhibits the reaction [Glucose results in increased secretion of SPP1 protein]] (PMID 20453393)
- 3-methyladenine inhibits the reaction [N-(1,3-benzodioxol-5-ylmethyl)-2,6-dichlorobenzamide inhibits the reaction [Glucose results in increased expression of SQSTM1 protein]] (PMID 29128638)
- Berberine inhibits the reaction [Glucose results in increased expression of SQSTM1 protein] (PMID 39127087)
- Chloroquine promotes the reaction [Glucose results in increased expression of SQSTM1 protein] (PMID 28713934)
- Chloroquine promotes the reaction [Resveratrol promotes the reaction [Glucose results in increased expression of SQSTM1 protein]] (PMID 28713934)
- [Glucose co-treated with Lycopene] results in increased expression of SQSTM1 mRNA (PMID 38444079)
- Inositol inhibits the reaction [Glucose results in increased expression of SQSTM1 protein] (PMID 35243728)
- N-(1,3-benzodioxol-5-ylmethyl)-2,6-dichlorobenzamide inhibits the reaction [Glucose results in increased expression of SQSTM1 protein] (PMID 29128638)
- Resveratrol promotes the reaction [Glucose results in increased expression of SQSTM1 protein] (PMID 28713934)
- Sirolimus promotes the reaction [N-(1,3-benzodioxol-5-ylmethyl)-2,6-dichlorobenzamide inhibits the reaction [Glucose results in increased expression of SQSTM1 protein]] (PMID 29128638)
- ULK1 protein affects the reaction [Glucose results in increased expression of SQSTM1 protein] (PMID 29128638)
- ULK1 protein affects the reaction [N-(1,3-benzodioxol-5-ylmethyl)-2,6-dichlorobenzamide inhibits the reaction [Glucose results in increased expression of SQSTM1 protein]] (PMID 29128638)
- Antigen-Antibody Complex inhibits the reaction [[Oxygen deficiency co-treated with Glucose deficiency] results in increased phosphorylation of SRC protein] (PMID 29702141)
- Chlorpromazine inhibits the reaction [[Oxygen deficiency co-treated with Glucose deficiency] results in increased phosphorylation of SRC protein] (PMID 29702141)
- [Oxygen deficiency co-treated with Glucose deficiency] results in increased phosphorylation of SRC protein (PMID 29702141)
- 2-(4-morpholinyl)-8-phenyl-4H-1-benzopyran-4-one inhibits the reaction [Glucose results in increased cleavage of SREBF1 protein] (PMID 22031849)
- 4-(2-aminoethyl)benzenesulfonylfluoride inhibits the reaction [Glucose results in increased cleavage of SREBF1 protein] (PMID 22031849)
- Allopurinol inhibits the reaction [Glucose results in increased expression of SREBF1 protein] (PMID 23647015)
- exoenzyme C3, Clostridium botulinum inhibits the reaction [Glucose results in increased cleavage of SREBF1 protein] (PMID 22031849)
- fatostatin inhibits the reaction [Glucose promotes the reaction [SREBF1 protein binds to TGFB1 promoter]] (PMID 22031849)
- fatostatin inhibits the reaction [Glucose results in increased activity of and results in increased cleavage of SREBF1 protein] (PMID 22031849)
- Glucose promotes the reaction [SREBF1 protein binds to TGFB1 promoter] (PMID 22031849)
- Glucose results in increased activity of and results in increased cleavage of SREBF1 protein (PMID 22031849)
- L 709049 analog inhibits the reaction [Glucose results in increased expression of SREBF1 protein] (PMID 23647015)
- PD168393 inhibits the reaction [Glucose results in increased activity of and results in increased cleavage of SREBF1 protein] (PMID 22031849)
- Quercetin inhibits the reaction [Glucose results in increased expression of SREBF1 protein] (PMID 23647015)
- RTKI cpd inhibits the reaction [Glucose results in increased activity of and results in increased cleavage of SREBF1 protein] (PMID 22031849)
- SREBF1 protein affects the reaction [Glucose results in increased expression of TGFB1 mRNA] (PMID 22031849)
- Wortmannin inhibits the reaction [Glucose results in increased cleavage of SREBF1 protein] (PMID 22031849)
- Y 27632 inhibits the reaction [Glucose results in increased cleavage of SREBF1 protein] (PMID 22031849)
- Allopurinol inhibits the reaction [Glucose results in increased expression of SREBF2 protein] (PMID 23647015)
- L 709049 analog inhibits the reaction [Glucose results in increased expression of SREBF2 protein] (PMID 23647015)
- Quercetin inhibits the reaction [Glucose results in increased expression of SREBF2 protein] (PMID 23647015)
- 17-(dimethylaminoethylamino)-17-demethoxygeldanamycin inhibits the reaction [Dexamethasone inhibits the reaction [Glucose results in increased expression of SSTR3 protein]] (PMID 31778773)
- Dexamethasone inhibits the reaction [Glucose results in increased expression of SSTR3 protein] (PMID 31778773)
- alpha-cyano-(3,4-dihydroxy)-N-benzylcinnamide inhibits the reaction [Glucose results in increased phosphorylation of STAT1 protein] (PMID 20060012)
- cobaltiprotoporphyrin inhibits the reaction [Glucose results in decreased phosphorylation of STAT3 protein] (PMID 24810525)
- [Oxygen deficiency co-treated with Glucose deficiency co-treated with Oxygen] results in increased expression of STAT3 mRNA (PMID 23421680)
- [Oxygen deficiency co-treated with Glucose deficiency co-treated with Oxygen] results in increased expression of STAT3 protein (PMID 23421680)
- Propofol inhibits the reaction [Glucose results in decreased phosphorylation of STAT3 protein] (PMID 24810525)
